Ingenuity Pathway Analysis (IPA) network map depicting the DR signaling changes in HBEpCs after 2 h of infection with IAV H1N1
Influenza virus infection modulates the death receptor pathway during early stages of infection in human bronchial epithelial cells. Sreekumar Othumpangat, et al. Physiol Genomics. 2018 Sep 1;50(9):770-779. PMC6388629, Fig. 5

Ingenuity Pathway Analysis (IPA) network map depicting the DR signaling changes in HBEpCs after 2 h of infection with IAV H1N1. Up- and downregulated genes in red and green, respectively. This figure shows the direct (solid lines) and indirect (dashed lines) interactions reported for the DR pathway genes. Biological network analysis was performed with IPA software and statistical significance with Fisher’s exact test.

Text mining of the figure suggests these Homo sapiens genes: TNFSF12, TNFRSF1B, ADO, TRADD, TBK1, DAXX, TANK, BID, CASP2, DIABLO, BCL2, LIMK1, SPTAN1, TNFSF10, CRADD, MAP10, MAP7, AR, ARHGDIB
